PI3K-AKT-mTOR signaling pathway and therapeutic opportunities
PI3K-AKT-mTOR signaling in prostate cancer progression and androgen deprivation therapy resistance. Merritt P Edlind, et al. Asian J Androl. 2014 May-Jun;16(3):378-386. PMC4023363, F1

The PI3K-AKT-mTOR signaling pathway and therapeutic opportunities. (a) A simplified schematic of PI3K-AKT-mTOR signaling and therapeutic targets. (b-d) The molecular interplay between the PI3K and AR signaling axes. ARE: androgen response element; mTOR: mammalian target of rapamycin; PI3K: phosphoinositide 3-kinase; AR: androgen receptor; RTK: receptor tyrosine kinase; GPCR: G-protein coupled receptor.

Possible Homo sapiens genes, matched automatically to the figure's text: AR, PTEN, EGR1, PDK1, BAD, TSC2, FKBP5, MTOR, RHEB, GRB10, TFEB, ULK1, ATG13
